A compound

Properties
Formula: C6H8O7
Exact mass: 192.0270
Mol weight: 192.12

Reactions
D-Galactaro-1,5-lactone <=> this compound (R10846, EC 5.4.1.4)
this compound <=> 5-Dehydro-4-deoxy-D-glucarate (R10847, EC 5.5.1.27)

Pathways
Ascorbate and aldarate metabolism (map00053)
Metabolic pathways (map01100)

Name of this compound: D-Galactaro-1,4-lactone
KEGG compound C20896

Cross-references
PubChem: 254741359
